One subsystem of Published model iMP429_fixed, a genome-scale metabolic model of an organism that the file does not name: 3 reactions and 2 genes.
The model file names no subsystems; reactions are grouped by the subsystem or pathway that their identifiers have in BiGG, VMH, KEGG or MetaCyc, so a group may be only a fragment of its pathway.

1. cytidine kinase ITP
   Cytidine + ITP => CMP + H+ + IDP  (cytosol)
   Genes: stu1260

2. uridylate kinase UMP
   ATP(4-) + UMP => ADP + UDP  (cytosol)
   Genes: stu0438

3. uridylate kinase dUMP
   ATP(4-) + dUMP => ADP + dUDP  (cytosol)
   Genes: stu0438

Subsystem: Nucleotide interconversion